Possible Homo sapiens genes, matched automatically to the figure's text: AKT1, AKT2, CHUK, AKT3, TNF, IKBKG, IKBKB, IRS1

Caption: Role of ROS in the development of insulin resistance in type 2 diabetes. The JNK pathway is activated by various factors such as ROS, ER stress, free fatty acids (FFAs), and inflammatory cytokines such as TNFα and is involved in the development of insulin resistance found in type 2 diabetes. It has been also shown that the IkappaB kinase β (IKK) pathway is also activated by such factors and is involved in the development of insulin resistance. Therefore, it is likely that activation of stress signaling is involved in the development of insulin resistance.
Paper: Role of Reactive Oxygen Species in the Progression of Type 2 Diabetes and Atherosclerosis. Hideaki Kaneto, et al. Mediators Inflamm. 2010;2010:453892. PMC2825658, Figure 3
Pathway figure: Role of ROS in the development of insulin resistance in type 2 diabetes
